EC 2.7.4.29: Kdo2-lipid A phosphotransferase

Other names: lipid A undecaprenyl phosphotransferase
Class: Transferases (EC 2.-.-.-) > Transferring phosphorus-containing groups (EC 2.7.-.-) > Phosphotransferases with a phosphate group as acceptor (EC 2.7.4.-)
Reaction catalysed:
- di-trans,octa-cis-undecaprenyl diphosphate + alpha-Kdo-(2->4)-alpha-Kdo-(2->6)-lipid A (E. coli) = (Kdo)2-lipid A 1-diphosphate + di-trans,octa-cis-undecaprenyl phosphate
Rhea reactions: di-trans,octa-cis-undecaprenyl diphosphate + alpha-Kdo-(2->4)-alpha-Kdo-(2->6)-lipid A (E. coli) = (Kdo)2-lipid A 1-diphosphate + di-trans,octa-cis-undecaprenyl phosphate (RHEA:45468); an alpha-Kdo-(2->4)-alpha-Kdo-(2->6)-lipid A + di-trans,octa-cis-undecaprenyl diphosphate = an alpha-D-Kdo-(2->4)-alpha-D-Kdo-(2->6)-lipid A 1-diphosphate + di-trans,octa-cis-undecaprenyl phosphate (RHEA:74291)
Comments:
- In vitro the enzyme can use diacylglycerol 3-diphosphate as the phosphate donor.
Pathways recorded on its proteins:
- Bacterial outer membrane biogenesis; lipopolysaccharide biosynthesis (1)

Swiss-Prot proteins (1 in 1 organisms):
- Escherichia coli (strain K12): lpxT (P76445)
